Reaction: 3-Chloro-L-tyrosine + hIYD-FMN <-> Enzyme-ligand complex (SABIO-RK)

Homo sapiens: iodotyrosine deiodinase (EC 1.21.1.1), IYD (Q6PHW0). Source: A switch between one- and two-electron chemistry of the human flavoprotein iodotyrosine deiodinase is controlled by substrate (PMID 25395621).
  3-Chloro-L-tyrosine + hIYD-FMN => Enzyme-ligand complex